Reaction: Hyodeoxycholic acid-24glucuronide, HDCA-24G + UDP = UDP-alpha-D-glucuronate + hyodeoxycholate
Not balanced or not checked.
Compounds:
- Hyodeoxycholic acid-24glucuronide, HDCA-24G (MNXM1093132; biggM:hdca24g)
- UDP (MNXM1102128; chebi:58223), C9H11N2O12P2, charge -3, SMILES O=C1C=CN([C@@H]2O[C@H](COP(=O)([O-])OP(=O)([O-])[O-])[C@@H](O)[C@H]2O)C(=O)N1
- UDP-alpha-D-glucuronate (MNXM1104890; chebi:58052), C15H19N2O18P2, charge -3, SMILES O=C1C=CN([C@@H]2O[C@H](COP(=O)([O-])OP(=O)([O-])O[C@H]3O[C@H](C(=O)[O-])[C@@H](O)[C@H](O)[C@H]3O)[C@@H](O)[C@H]2O)C(=O)N1
- hyodeoxycholate (MNXM1108052; chebi:58875), C24H39O4, charge -1, SMILES C[C@H](CCC(=O)[O-])[C@H]1CC[C@H]2[C@@H]3C[C@H](O)[C@@H]4C[C@H](O)CC[C@]4(C)[C@H]3CC[C@]12C

The same reaction in each source database:
- BiGG: H+ + UDP C9H11N2O12P2 + Hyodeoxycholic acid-24glucuronide, HDCA-24G = UDP-D-glucuronate + Hyodesoxycholic Acid

Names: UDP-Glucuronosyltransferase (UGT) cytosolic (hyodeoxycholic acid); UDP-Glucuronosyltransferase (UGT) (hyodeoxycholic acid)

Source identifiers: BiGG HDCA24GSc, BiGG HDCA24GSr
MetaNetX MNXR158104
